Curated chemical-gene interactions, Comparative Toxicogenomics Database
Organism: organism not stated

Interactions in context:
- NR1I3 protein affects the susceptibility to the compound (PMID 28058446)

Compound: cyproconazole (MeSH C093628)
